Compound: Stearoyl-KDO2-lipid IVA
KEGG compound C21999
Also called: Octadecanoyl-KDO2-lipid IVA

[Properties]
  Formula: C114H212N2O38P2
  Exact mass: 2279.4193
  Mol weight: 2280.84

[Reactions]
  Octadecanoyl-[acyl-carrier protein] + H. pylori KDO2-lipid IVA <=> Stearoyl-KDO2-lipid IVA + Acyl-carrier protein (R12193, EC 2.3.1.-)
  Tetradecanoyl-[acp] + Stearoyl-KDO2-lipid IVA <=> H. pylori KDO2-lipid A + Acyl-carrier protein (R12194, EC 2.3.1.-)

[Pathways]
  Lipopolysaccharide biosynthesis (map00540)
  Metabolic pathways (map01100)

[Classification]
  Lipids > SL  Saccharolipids > SL02 Acylaminosugar glycans

[Cross-references]
  PubChem: 384585060
